Uncharacterized ABC transporter ATP-binding protein ycjV (ycjV, Z2463, UniProt Q8X8K4)

Organism: Escherichia coli K-12 MG1655
EC: 7.5.2.1
Location: Cytoplasmic
General function: Involved in nucleotide binding
Specific function: Specific function unknown

Gene Ontology:
Component: ATP-binding cassette (ABC) transporter complex; macromolecular complex; protein complex
Function: adenyl nucleotide binding; adenyl ribonucleotide binding; ATP binding; ATPase activity; binding; catalytic activity; hydrolase activity; hydrolase activity, acting on acid anhydrides; hydrolase activity, acting on acid anhydrides, catalyzing transmembrane movement of substances; hydrolase activity, acting on acid anhydrides, in phosphorus-containing anhydrides; nucleoside binding; nucleoside-triphosphatase activity; nucleotide binding; purine nucleoside binding; pyrophosphatase activity; transporter activity
Process: establishment of localization; transport

References:
PMID 11258796, PMID 11206551